# Protein phosphatase 1 regulatory subunit 3C (gene PPP1R3C, UniProt Q9UQK1, HMDBP10678, locus 10q23-q24); also called PP1 subunit R5, PTG, Protein phosphatase 1 regulatory subunit 5, Protein targeting to glycogen

Organism: Homo sapiens
Type: enzyme
General function: Involved in protein serine/threonine phosphatase activity
Specific function: Acts as a glycogen-targeting subunit for PP1 and regulates its activity. Activates glycogen synthase, reduces glycogen phosphorylase activity and limits glycogen breakdown. Dramatically increases basal and insulin-stimulated glycogen synthesis upon overexpression in a variety of cell types
Domains: CBM_21 (PF03370)

## Associated metabolites
Glycogen

## References
PMID 14702039, PMID 15489334, PMID 15164054, PMID 17974005, PMID 14532330, PMID 18070875, PMID 8985175, PMID 10222257